Signalling family: OSTN signalling
Organism: Mus musculus
Source: CellChatDB v2

Ligand -> receptor pairs (+ joins subunits):
Ostn -> Npr3 (secreted signaling; PMID 29326144)

Ligand-side genes: Ostn (Osteocrin)
Receptor genes: Npr3 (Atrial natriuretic peptide receptor 3)